MNXR183822: reaction in the MetaNetX namespace

Reaction: L-isoleucine-(+)-12-hydroxy-7-isojasmonate + Reduced flavin + O2 = Flavin + (+)-7-epi-12-oxojasmonoyl-L-isoleucine + 2 H2O
Not balanced or not checked.

The same reaction in each source database:
- ModelSEED rxn41043: O2 + Reduced flavin + (3R, 7S)-12-OH-JA-Ile = 2 H2O + H+ + Flavin + (+)-7-epi-12-oxojasmonoyl-L-isoleucine
